YNCQ0021W (SGD:S000007327)
GO-CAM causal activity model. Organism: Saccharomyces cerevisiae S288C.

Annotated activities:
- YNCQ0021W acts in mitochondrial translational elongation [curator inference: PMID 9023104]
- YNCQ0021W has triplet codon-amino acid adaptor activity [match to sequence model: PMID 9023104]
Other statements:
- YNCQ0021W (located in mitochondrion) [curator inference: PMID 9023104]